A KEGG ortholog group

Reactions catalysed:
* 5,10-Methylenetetrahydrofolate + 3-Methyl-2-oxobutanoic acid + H2O <=> Tetrahydrofolate + 2-Dehydropantoate (R01226)

Pathways:
* Pantothenate and CoA biosynthesis (map00770)
* Metabolic pathways (map01100)
* Biosynthesis of secondary metabolites (map01110)
* Biosynthesis of cofactors (map01240)

Modules:
* Pantothenate biosynthesis, valine/L-aspartate => pantothenate (M00119)
* Pantothenate biosynthesis, 2-oxoisovalerate/spermine => pantothenate (M00913)
* Coenzyme A biosynthesis, archaea, 2-oxoisovalerate => 4-phosphopantoate => CoA (M00914)

Functional classification:
* Enzymes > 2. Transferases > 2.1  Transferring one-carbon groups > 2.1.2  Hydroxymethyl-, formyl- and related transferases > 2.1.2.11  this ortholog

The ortholog described above: 3-methyl-2-oxobutanoate hydroxymethyltransferase
KEGG ortholog K00606
Symbol: panB
EC: 2.1.2.11

Genes in model organisms:
* Saccharomyces cerevisiae (budding yeast): ECM31
* Arabidopsis thaliana (thale cress): KPHMT1, PANB2
* Escherichia coli K-12 MG1655: panB
* Bacillus subtilis subsp. subtilis 168: panB
* Schizosaccharomyces pombe (fission yeast): ecm31
* Oryza sativa japonica (Japanese rice): 107275880, KPHMT1
* Mycobacterium tuberculosis H37Rv: panB
* Pseudomonas aeruginosa PAO1: PA1598, panB
* Synechocystis sp. PCC 6803: panB

Cross-references:
* COG: COG0413
* GO: 0003864

References:
* Jones CE et al. Cloning and sequencing of the Escherichia coli panB gene, which encodes ketopantoate hydroxymethyltransferase, and overexpression of the enzyme. J Bacteriol 175:2125-30 (1993) PMID:8096212
